A glycan

Properties
* Mass: 546.5
* Composition: (LAra)1 (LAraf)3

This glycan is (LAra)1 (LAraf)3.
KEGG glycan G09199

Cross-references
* CCSD
* GlyTouCan: G46577MY
* JCGGDB: JCGG-STR027258
